icosapentaenoate biosynthesis IV (bacteria)

Source: MetaCyc pathway diagram

Processes:
1. 9 malonyl-CoA + NADPH + acetyl-CoA + 21 H+ => NADP+ + coenzyme A + (5Z,8Z,11Z,14Z,17Z)-icosapentaenoate + 8 H2O + 9 CO2
   catalysed by: icosapentaenoate synthase (PfaB, PfaD, PfaE, PfaC, PfaA); icosapentaenoate synthase (PfaD, PfaB, PfaC, PfaA, PfaE)

Identifier: PWY-7050
